Pathway figure: The conclusion of the results in this study
Paper: Lipidomics reveal aryl hydrocarbon receptor (Ahr)-regulated lipid metabolic pathway in alpha-naphthyl isothiocyanate (ANIT)-induced intrahepatic cholestasis. Bao-Long Wang, et al. Xenobiotica. 2019 May;49(5):591-601. PMC6643298, F9
Candidate Homo sapiens genes, from OCR of the figure and alias matching: PC, CHPT1, SMPD1

Caption: The conclusion of the results in this study. ANIT treatment alters the lipidomic profile through altering the expression Chka, SMPD3 and SCD1. Ahr knockout reversed ANIT-induced alteration of Chka, and then altered the lipidomic profile.
